Target: CTTNBP2NL
Organism: Homo sapiens
Identifier: Q9P2B4
Protein name: CTTNBP2 N-terminal-like protein

Regulation collected from pathway and interaction resources:
- Signalling regulators without a cited paper, each acts on CTTNBP2NL: CDK2 [HPRD, PhosphoSite, iPTMnet, phosphoELM]
- AR (Androgen receptor) regulates transcription of CTTNBP2NL [HTRIdb; PMID 20610535]
- Phosphorylation at Ser563 by CDK2 [HPRD, PhosphoSite, phosphoELM]
- Binding partners, no direction known: MOB4 [HINT, IntAct; PMID 18782753, 19156129]; STK24 [HINT, IntAct; PMID 18782753, 32707033]; STK26 [HINT, IntAct; PMID 18782753, 32707033, 35271311]; STRIP1 [HINT, IntAct; PMID 18782753, 33961781]; STRN3 [HINT, IntAct; PMID 18782753, 24366813, 26496610, 33961781]

Intercellular roles and location: intracellular